MNXR164957: reaction in the MetaNetX namespace

Reaction: a [histone H3] N6,N6-dimethyl-L-lysine-27 + S-adenosyl-L-methionine = a [histone H3] N6,N6,N6-trimethyl-L-lysine-27 + S-adenosyl-L-homocysteine + H(+)
Mass and charge balanced.

The same reaction in each source database:
- MetaCyc RXN-20612: S-adenosyl-L-methionine + a [histone H3] N6,N6-dimethyl-L-lysine-27 => S-adenosyl-L-homocysteine + a [histone H3] N6,N6,N6-trimethyl-L-lysine-27 + H+
